Pathway figure: Exploring the Wnt Pathway as a Therapeutic Target for Prostate Cancer
Paper: Exploring the Wnt Pathway as a Therapeutic Target for Prostate Cancer. Sarah Koushyar, et al. Biomolecules. 2022 Feb;12(2):309. PMC8869457, F1
Text mining of the figure suggests these Homo sapiens genes: CTNNB1, LRP6, LRP5, APC, RNF43, ZNRF3, BCL9, VANGL1, RHOA, RAC1

Caption: Schematic of canonical and non-canonical Wnt signaling. Canonical Wnt signaling is activated upon Wnt ligand binding to FZD Wnt receptors and Wnt co-receptors such as LRP5/6, causing the recruitment of DVL to the plasma membrane. This causes the destruction complex (AXIN1/2, APC, GSK3β, CK1α) to dissociate, allowing the stabilization and accumulation of unphosphorylated β-catenin in the cytoplasm. β-catenin can then translocate to the nucleus where it associates with TCF/LEF, CBP/p300, PYGO1/2, and BCL9 to regulate the expression of Wnt target genes. Negative regulation of the canonical Wnt pathway can occur via multiple mechanisms, including extracellular sFRPs preventing FZD-Wnt binding and DKK-mediated inhibition of LRP5/6. Wnt ligand activation of the non-canonical Wnt/PCP pathway involves signal transduction via a complex of FZD Wnt receptors and Wnt co-receptors (e.g., ROR, RYK, and VANGL1/2), leading to plasma membrane recruitment and activation of DVL and CK1δ/ε-mediated phosphorylation of VANGL2. DVL binds to the small GTPase; Rac1, RhoA to activate ROCK and JNK. This can lead to ROCK-mediated cytoskeletal rearrangements or JNK regulation of target genes via phosphorylation of transcription factors such as c-JUN, which can associate with proteins such as activation of transcriptional factor 2 (ATF2). The Wnt/Ca2+pathway activation leads to increased PLC activity, stimulating the production of DAG that activates PKC, and IP3 that triggers intracellular release of Ca2+ ions. This results in downstream signaling events such as cell cytoskeletal rearrangements and calcineurin-mediated transcriptional responses via transcription factors such as NFAT or NF-κB.
